Curated chemical-gene interactions, Comparative Toxicogenomics Database
Organism: Cavia

The compound results in decreased expression of protein:
- GNAI3 (PMID 19221014)

The compound results in increased expression of protein:
- GNAS (PMID 19221014)

Interactions in context:
- CAV3 mutant form inhibits the reaction [the compound results in decreased expression of GNAI3 protein] (PMID 19221014)
- CAV3 mutant form inhibits the reaction [the compound results in increased expression of GNAS protein] (PMID 19221014)
- CAV3 protein affects the activity of the compound (PMID 19221014)

Compound: Progesterone (MeSH D011374)
